Tetrahydrofolate interconversion in Deinococcus deserti (strain DSM 17065 / CIP 109153 / LMG 22923 / VCD115)

Class: One-carbon metabolism

Member: Serine hydroxymethyltransferase, gene glyA (Deide_20930), UniProt C1CYT8, EC 2.1.2.1
  (6R)-5,10-methylene-5,6,7,8-tetrahydrofolate + glycine + H2O = (6S)-5,6,7,8-tetrahydrofolate + L-serine [RHEA:15481]
  Cofactors: pyridoxal 5'-phosphate
  Location: Cytoplasm
  Function: Catalyzes the reversible interconversion of serine and glycine with tetrahydrofolate (THF) serving as the one-carbon carrier. This reaction serves as the major source of one-carbon groups required for the biosynthesis of purines, thymidylate, methionine, and other important biomolecules. Also exhibits THF-independent aldolase activity toward beta-hydroxyamino acids, producing glycine and aldehydes, via a retro-aldol mechanism.
  Evidence for the pathway: by sequence model
